Regulated operon: yqeZ-yqfA-yqfB
Species: Bacillus subtilis 168
Database: DBTBS 4.1

Genes
Genes Synonyms Direction Genome position Function COG ID
yqeZ
- 2618466..2619779 COG1030O
yqfA
- 2617449..2618444 COG4864S
yqfB
- 2617005..2617424

 

Operon evidence: Genome analysis
Reference: Cao M, et al. (2002)

Promoters

Binding factor Regulation Location Absolute position Binding seq.(cis-element) Experimental evidence
SigW Promoter ND 2619819..2619857 AAAAATGAAACCTTTGATACATTTGTTACGTATGAAGAG Cao M, et al. (2002): ROMA AR RG
Cao M, et al. (2002): AR

Terminator

Terminator sequence Absolute position Position from stop codon Free energy [kcal/mol] Downstream of
TAGAACCTCCTTTCAAATCATACATATGAGATGAAAGGGGGTTCTTTTTGTATGGG
     >>>>>>>>>>>>>>>>    <<<<<<<<<<<<<<<<
2616959..2616994
11..46
-17.6
yqfB
